Organism: Saccharomyces cerevisiae S288C
Source: CYC2008 curated catalogue

Subunits:
1. RGP1
2. RIC1

Method: Affinity Capture-Western
References: PMID 10990452

Complex: guanyl-nucleotide exchange factor complex